KiSS-1 receptor (gene KISS1R, UniProt Q969F8, HMDBP07764, locus 19p13.3); also called G-protein coupled receptor 54, G-protein coupled receptor OT7T175, Hypogonadotropin-1, KiSS-1R, Kisspeptins receptor, Metastin receptor, hOT7T175

Organism: Homo sapiens
Location: Cell membrane; Multi-pass membrane protein
General function: Involved in G-protein coupled receptor protein signaling pathway
Specific function: Receptor for metastin (kisspeptin-54 or kp-54), a C- terminally amidated peptide of KiSS1. KiSS1 is a metastasis suppressor protein that suppresses metastases in malignant melanomas and in some breast carcinomas without affecting tumorigenicity. The metastasis suppressor properties may be mediated in part by cell cycle arrest and induction of apoptosis in malignant cells. The receptor is essential for normal gonadotropin-released hormone physiology and for puberty. The hypothalamic KiSS1/KISS1R system is a pivotal factor in central regulation of the gonadotropic axis at puberty and in adulthood. The receptor is also probably involved in the regulation and fine- tuning of trophoblast invasion generated by the trophoblast itself. Analysis of the transduction pathways activated by the receptor identifies coupling to phospholipase C and intracellular calcium release through pertussis toxin-insensitive G(q) proteins
Domains: 7tm_1 (PF00001)

Associated metabolites:
Calcium

Gene Ontology:
Component: cell part; membrane part; intrinsic to membrane; integral to membrane
Process: g-protein coupled receptor protein signaling pathway; cell surface receptor linked signaling pathway; signaling pathway; signaling

References:
PMID 15489334, PMID 15057824, PMID 11385580, PMID 11414709, PMID 11387329, PMID 11457843, PMID 14573733, PMID 15519892, PMID 11527393, PMID 12414911, PMID 11994395, PMID 12944565, PMID 12898236, PMID 14977840, PMID 15020672, PMID 15596153, PMID 15598687, PMID 17164310, PMID 18272894